Organism: Yersinia pestis bv. Antiqua (strain Nepal516)

Sub-pathway: lipid IV(A) from (3R)-3-hydroxytetradecanoyl-[acyl-carrier-protein] and UDP-N-acetyl-alpha-D-glucosamine
Step 1 of 6: Acyl-[acyl-carrier-protein]--UDP-N-acetylglucosamine O-acyltransferase, gene lpxA (YPN_2944), UniProt Q1CFF9, EC 2.3.1.129
  a (3R)-hydroxyacyl-[ACP] + UDP-N-acetyl-alpha-D-glucosamine = a UDP-3-O-[(3R)-3-hydroxyacyl]-N-acetyl-alpha-D-glucosamine + holo-[ACP] [RHEA:67812]
  Location: Cytoplasm
  Function: Involved in the biosynthesis of lipid A, a phosphorylated glycolipid that anchors the lipopolysaccharide to the outer membrane of the cell.
  Evidence for the pathway: by sequence model
Step 3 of 6: UDP-3-O-(3-hydroxymyristoyl)glucosamine N-acyltransferase, gene lpxD (YPN_2946), UniProt Q1CFF7, EC 2.3.1.191
  a UDP-3-O-[(3R)-3-hydroxyacyl]-alpha-D-glucosamine + a (3R)-hydroxyacyl-[ACP] = a UDP-2-N,3-O-bis[(3R)-3-hydroxyacyl]-alpha-D-glucosamine + holo-[ACP] + H(+) [RHEA:53836]
  UDP-3-O-[(3R)-3-hydroxytetradecanoyl]-alpha-D-glucosamine + (3R)-hydroxytetradecanoyl-[ACP] = UDP-2-N,3-O-bis[(3R)-3-hydroxytetradecanoyl]-alpha-D-glucosamine + holo-[ACP] + H(+) [RHEA:17817]
  Evidence for the pathway: by sequence model
Step 4 of 6: UDP-2,3-diacylglucosamine hydrolase, gene lpxH (YPN_1015), UniProt Q1CKY3, EC 3.6.1.54
  UDP-2-N,3-O-bis[(3R)-3-hydroxytetradecanoyl]-alpha-D-glucosamine + H2O = 2-N,3-O-bis[(3R)-3-hydroxytetradecanoyl]-alpha-D-glucosaminyl 1-phosphate + UMP + 2 H(+) [RHEA:25213]
  Cofactors: Mn(2+)
  Location: Cell inner membrane; Peripheral membrane protein; Cytoplasmic side
  Function: Hydrolyzes the pyrophosphate bond of UDP-2,3-diacylglucosamine to yield 2,3-diacylglucosamine 1-phosphate (lipid X) and UMP by catalyzing the attack of water at the alpha-P atom. Involved in the biosynthesis of lipid A, a phosphorylated glycolipid that anchors the lipopolysaccharide to the outer membrane of the cell.
  Evidence for the pathway: by sequence model
Step 6 of 6: Tetraacyldisaccharide 4'-kinase, gene lpxK (YPN_2581), UniProt Q1CGH1, EC 2.7.1.130
  a lipid A disaccharide + ATP = a lipid IVA + ADP + H(+) [RHEA:67840]
  Evidence for the pathway: by sequence model

Pathway: lipid IV(A) biosynthesis (glycolipid biosynthesis) in Yersinia pestis bv. Antiqua (strain Nepal516).
